Dexamethasone (part 36 of 41)
Homo sapiens, Comparative Toxicogenomics Database, MeSH D003907

- Rosiglitazone promotes the reaction [[Dexamethasone co-treated with 1-Methyl-3-isobutylxanthine] results in increased expression of PPARG mRNA] (PMID 19186324)
- [Okadaic Acid results in decreased activity of PPP2CA protein] which results in decreased susceptibility to Dexamethasone (PMID 22205926)
- [8-Bromo Cyclic Adenosine Monophosphate co-treated with Dexamethasone] results in increased expression of PRL mRNA (PMID 23275455)
- N-(oxo-5,6-dihydrophenanthridin-2-yl)-N,N-dimethylacetamide hydrochloride inhibits the reaction [Dexamethasone results in decreased expression of PSMB9 mRNA] (PMID 31209803)
- [Arsenic Trioxide co-treated with Dexamethasone] results in decreased expression of PTGS2 protein (PMID 24312908)
- Dexamethasone inhibits the reaction [15-deoxyprostaglandin J2 results in increased expression of PTGS2 protein] (PMID 12517972)
- Dexamethasone inhibits the reaction [ciglitazone results in increased expression of and results in increased activity of PTGS2 protein] (PMID 12517972)
- Dexamethasone inhibits the reaction [Lipopolysaccharides results in increased expression of and results in increased activity of PTGS2 protein] (PMID 7575673)
- Dexamethasone inhibits the reaction [N-(2-cyclohexyloxy-4-nitrophenyl)methanesulfonamide results in increased expression of and results in increased activity of PTGS2 protein] (PMID 12517972)
- Dexamethasone inhibits the reaction [Particulate Matter results in increased expression of PTGS2 mRNA] (PMID 18187276)
- Dexamethasone inhibits the reaction [[Particulate Matter results in increased expression of PTGS2 protein] which results in increased secretion of Dinoprostone] (PMID 18187276)
- Dexamethasone inhibits the reaction [Tetradecanoylphorbol Acetate results in increased expression of PTGS2 mRNA] (PMID 20858459)
- Dexamethasone inhibits the reaction [TNF protein results in increased expression of PTGS2 mRNA] (PMID 19255438, 21420233)
- Dexamethasone inhibits the reaction [TNF protein results in increased expression of PTGS2 protein] (PMID 15489888)
- Dexamethasone inhibits the reaction [Vehicle Emissions results in increased expression of PTGS2 mRNA] (PMID 18187276)
- Dexamethasone inhibits the reaction [[Vehicle Emissions results in increased expression of PTGS2 protein] which results in increased secretion of Dinoprostone] (PMID 18187276)
- Dexamethasone inhibits the reaction [Estradiol results in increased expression of PTP4A1 mRNA] (PMID 19146866)
- Dexamethasone inhibits the reaction [lipopolysaccharide, Escherichia coli O111 B4 results in increased phosphorylation of RELA protein] (PMID 30924981)
- Dexamethasone inhibits the reaction [TNF protein results in increased activity of RELA protein] (PMID 15489888)
- Dexamethasone results in decreased phosphorylation of and affects the localization of RELA protein (PMID 32619553)
- Mifepristone inhibits the reaction [Dexamethasone results in decreased phosphorylation of and affects the localization of RELA protein] (PMID 32619553)
- [Dexamethasone co-treated with Nifedipine co-treated with Atenolol co-treated with Antihypertensive Agents] results in increased secretion of REN protein (PMID 3142437)
- Dexamethasone inhibits the reaction [lipopolysaccharide, Escherichia coli O111 B4 results in increased expression of RHO mRNA] (PMID 30924981)
- Dexamethasone inhibits the reaction [lipopolysaccharide, Escherichia coli O111 B4 results in increased expression of RHO protein] (PMID 30924981)
- Dexamethasone inhibits the reaction [lipopolysaccharide, Escherichia coli O111 B4 results in increased expression of ROCK1 mRNA] (PMID 30924981)
- Dexamethasone inhibits the reaction [lipopolysaccharide, Escherichia coli O111 B4 results in increased expression of ROCK1 protein] (PMID 30924981)
- Dexamethasone inhibits the reaction [lipopolysaccharide, Escherichia coli O111 B4 results in increased expression of ROCK2 mRNA] (PMID 30924981)
- Dexamethasone inhibits the reaction [lipopolysaccharide, Escherichia coli O111 B4 results in increased expression of ROCK2 protein] (PMID 30924981)
- [Dexamethasone co-treated with 8-Bromo Cyclic Adenosine Monophosphate co-treated with 1-Methyl-3-isobutylxanthine] results in increased expression of ROR1 mRNA (PMID 16997883)
- [Dexamethasone co-treated with ascorbate-2-phosphate co-treated with beta-glycerophosphoric acid] affects the phosphorylation of RPS6KB1 protein (PMID 23111315)
- Dexamethasone inhibits the reaction [Tetradecanoylphorbol Acetate results in increased phosphorylation of RPS6KB1 protein] (PMID 30696844)
- dorsomorphin inhibits the reaction [[Dexamethasone co-treated with ascorbate-2-phosphate co-treated with beta-glycerophosphoric acid] affects the phosphorylation of RPS6KB1 protein] (PMID 23111315)
- Sirolimus inhibits the reaction [[Dexamethasone co-treated with ascorbate-2-phosphate co-treated with beta-glycerophosphoric acid] affects the phosphorylation of RPS6KB1 protein] (PMID 23111315)
- [Dexamethasone co-treated with ascorbate-2-phosphate co-treated with beta-glycerophosphoric acid] results in increased phosphorylation of RPTOR protein (PMID 23111315)
- Ammonium Chloride inhibits the reaction [[Dexamethasone co-treated with ascorbate-2-phosphate co-treated with beta-glycerophosphoric acid] results in increased expression of RUNX2 mRNA] (PMID 23111315)
- [Ascorbic Acid co-treated with beta-glycerophosphoric acid co-treated with Dexamethasone] results in increased expression of RUNX2 mRNA (PMID 26424790)
- bafilomycin A1 inhibits the reaction [[Dexamethasone co-treated with ascorbate-2-phosphate co-treated with beta-glycerophosphoric acid] results in increased expression of RUNX2 mRNA] (PMID 23111315)
- Chloroquine inhibits the reaction [[Dexamethasone co-treated with ascorbate-2-phosphate co-treated with beta-glycerophosphoric acid] results in increased expression of RUNX2 mRNA] (PMID 23111315)
- cordycepin inhibits the reaction [pyrrolidine dithiocarbamic acid inhibits the reaction [[Dexamethasone co-treated with ascorbate-2-phosphate co-treated with beta-glycerophosphoric acid] results in increased expression of RUNX2 mRNA]] (PMID 34575692)
- [Dexamethasone co-treated with ascorbate-2-phosphate co-treated with beta-glycerophosphoric acid co-treated with Cholecalciferol] results in increased expression of RUNX2 mRNA (PMID 22940495)
- [Dexamethasone co-treated with ascorbate-2-phosphate co-treated with beta-glycerophosphoric acid] results in increased expression of RUNX2 mRNA (PMID 23111315, 34575692)
- [Dexamethasone co-treated with beta-glycerophosphoric acid co-treated with ascorbate-2-phosphate] results in increased expression of RUNX2 mRNA (PMID 35738543)
- dorsomorphin inhibits the reaction [[Dexamethasone co-treated with ascorbate-2-phosphate co-treated with beta-glycerophosphoric acid] results in increased expression of RUNX2 mRNA] (PMID 23111315)
- lead nitrate inhibits the reaction [[Dexamethasone co-treated with beta-glycerophosphoric acid co-treated with ascorbate-2-phosphate] results in increased expression of RUNX2 mRNA] (PMID 35738543)
- pyrrolidine dithiocarbamic acid inhibits the reaction [[Dexamethasone co-treated with ascorbate-2-phosphate co-treated with beta-glycerophosphoric acid] results in increased expression of RUNX2 mRNA] (PMID 34575692)
- [Rutin co-treated with Dexamethasone co-treated with ascorbate-2-phosphate co-treated with beta-glycerophosphoric acid] results in increased expression of RUNX2 mRNA (PMID 34562440)
- [SAG compound co-treated with 2,4-di-tert-butylphenol co-treated with Fibroblast Growth Factor 2 co-treated with Ascorbic Acid co-treated with alpha-glycerophosphoric acid co-treated with Dexamethasone] results in decreased expression of RUNX2 mRNA (PMID 36682590)
- Sirolimus inhibits the reaction [[Dexamethasone co-treated with ascorbate-2-phosphate co-treated with beta-glycerophosphoric acid] results in increased expression of RUNX2 mRNA] (PMID 23111315)
- [Ascorbic Acid co-treated with beta-glycerophosphoric acid co-treated with Dexamethasone] results in increased expression of SATB2 mRNA (PMID 26424790)
- Dactinomycin inhibits the reaction [Dexamethasone results in increased expression of SCNN1B mRNA] (PMID 10942727)
- Dactinomycin inhibits the reaction [Dexamethasone results in increased expression of SCNN1G mRNA] (PMID 10942727)
- Dexamethasone inhibits the reaction [bisphenol A results in decreased expression of SCNN1G mRNA] (PMID 27522653)
- Dexamethasone inhibits the reaction [bisphenol A results in decreased expression of SCNN1G protein] (PMID 27522653)
- Dexamethasone inhibits the reaction [TNF protein results in increased expression of SELE protein] (PMID 9371735)
- Dexamethasone results in increased cleavage of and results in increased activity of and affects the localization of SERPINB1 protein modified form (PMID 25447644)
- [Dexamethasone co-treated with 8-Bromo Cyclic Adenosine Monophosphate co-treated with 1-Methyl-3-isobutylxanthine] results in decreased expression of SERPINE1 mRNA (PMID 16997883)
- [Simvastatin co-treated with Dexamethasone] results in increased secretion of SERPINE1 protein (PMID 21524281)
- Thiram inhibits the reaction [Dexamethasone results in decreased expression of SFTPA1 mRNA] (PMID 16857225)
- [Dexamethasone co-treated with 8-Bromo Cyclic Adenosine Monophosphate co-treated with 1-Methyl-3-isobutylxanthine] results in increased expression of SFTPA2 mRNA (PMID 16997883)
- [Dexamethasone co-treated with 8-Bromo Cyclic Adenosine Monophosphate co-treated with 1-Methyl-3-isobutylxanthine] results in increased expression of SFTPB mRNA (PMID 16997883)
- Thiram inhibits the reaction [Dexamethasone results in increased expression of SFTPB mRNA] (PMID 16857225)
- [Dexamethasone co-treated with 8-Bromo Cyclic Adenosine Monophosphate co-treated with 1-Methyl-3-isobutylxanthine] results in increased expression of SFTPC mRNA (PMID 16997883)
- Mifepristone inhibits the reaction [Dexamethasone results in increased expression of SGK1 mRNA] (PMID 17690134)
- [Dexamethasone co-treated with 8-Bromo Cyclic Adenosine Monophosphate co-treated with 1-Methyl-3-isobutylxanthine] results in increased expression of SLC25A36 mRNA (PMID 16997883)
- [Dexamethasone co-treated with 1-Methyl-3-isobutylxanthine] results in increased expression of SLC2A4 mRNA (PMID 19186324)
- Rosiglitazone promotes the reaction [[Dexamethasone co-treated with 1-Methyl-3-isobutylxanthine] results in increased expression of SLC2A4 mRNA] (PMID 19186324)
- [Dexamethasone co-treated with 8-Bromo Cyclic Adenosine Monophosphate co-treated with 1-Methyl-3-isobutylxanthine] results in increased expression of SLC39A8 mRNA (PMID 16997883)
- [glycoursodeoxycholic acid co-treated with Dexamethasone] results in increased expression of SLC4A2 mRNA alternative form (PMID 18188457)
- [taurine-ursodeoxycholate conjugate co-treated with Dexamethasone] results in increased expression of SLC4A2 mRNA alternative form (PMID 18188457)
- [Ursodeoxycholic Acid co-treated with Dexamethasone] results in increased activity of SLC4A2 protein (PMID 18188457)
- [Ursodeoxycholic Acid co-treated with Dexamethasone] results in increased expression of SLC4A2 mRNA alternative form (PMID 18188457)
- [Dexamethasone co-treated with Tretinoin] results in increased expression of SLC5A5 mRNA (PMID 16954431)
- Dexamethasone promotes the reaction [SLC5A5 protein results in increased uptake of Iodides] (PMID 16234306)
- Dexamethasone promotes the reaction [Tretinoin results in increased expression of and results in increased activity of SLC5A5 protein] (PMID 16234306)
- Dexamethasone promotes the reaction [Tretinoin results in increased expression of SLC5A5 mRNA] (PMID 16234306)
- [Dexamethasone co-treated with 8-Bromo Cyclic Adenosine Monophosphate co-treated with 1-Methyl-3-isobutylxanthine] results in increased expression of SLC6A14 mRNA (PMID 16997883)
- [Dexamethasone co-treated with 8-Bromo Cyclic Adenosine Monophosphate co-treated with 1-Methyl-3-isobutylxanthine] results in increased expression of SLCO4C1 mRNA (PMID 16997883)
- Dexamethasone inhibits the reaction [Particulate Matter results in increased expression of SNAI1 protein] (PMID 35335934)
- Mifepristone inhibits the reaction [Dexamethasone results in decreased expression of SNAI1 protein] (PMID 32619553)
- [Dexamethasone co-treated with Bortezomib] results in decreased expression of SOD2 mRNA (PMID 23063726)
- Dexamethasone inhibits the reaction [TNF protein results in increased expression of SOD2 mRNA] (PMID 9038369)
- Mifepristone inhibits the reaction [Dexamethasone inhibits the reaction [TNF protein results in increased expression of SOD2 mRNA]] (PMID 9038369)
- [Ascorbic Acid co-treated with beta-glycerophosphoric acid co-treated with Dexamethasone] results in decreased expression of SOX9 mRNA (PMID 26424790)
- Dexamethasone promotes the reaction [TGFB1 protein results in increased expression of SOX9 mRNA] (PMID 17502159)
- [TGFB3 protein co-treated with Ascorbic Acid co-treated with Dexamethasone] results in increased expression of SOX9 mRNA (PMID 26526931)
- [Dexamethasone co-treated with Genistein] results in decreased expression of SP5 mRNA (PMID 25136773)
- cordycepin inhibits the reaction [pyrrolidine dithiocarbamic acid inhibits the reaction [[Dexamethasone co-treated with ascorbate-2-phosphate co-treated with beta-glycerophosphoric acid] results in increased expression of SP7 mRNA]] (PMID 34575692)
- [Dexamethasone co-treated with ascorbate-2-phosphate co-treated with beta-glycerophosphoric acid co-treated with Cholecalciferol] results in increased expression of SP7 mRNA (PMID 22940495)
- [Dexamethasone co-treated with ascorbate-2-phosphate co-treated with beta-glycerophosphoric acid] results in increased expression of SP7 mRNA (PMID 34575692)
- pyrrolidine dithiocarbamic acid inhibits the reaction [[Dexamethasone co-treated with ascorbate-2-phosphate co-treated with beta-glycerophosphoric acid] results in increased expression of SP7 mRNA] (PMID 34575692)
- [SAG compound co-treated with 2,4-di-tert-butylphenol co-treated with Fibroblast Growth Factor 2 co-treated with Ascorbic Acid co-treated with alpha-glycerophosphoric acid co-treated with Dexamethasone] results in decreased expression of SP7 mRNA (PMID 36682590)
- [Dexamethasone co-treated with ascorbate-2-phosphate co-treated with beta-glycerophosphoric acid co-treated with Cholecalciferol] results in increased expression of SPP1 mRNA (PMID 22940495)
- [SAG compound co-treated with 2,4-di-tert-butylphenol co-treated with Fibroblast Growth Factor 2 co-treated with Ascorbic Acid co-treated with alpha-glycerophosphoric acid co-treated with Dexamethasone] results in increased expression of SPP1 mRNA (PMID 36682590)
- 5-amino-7-(cyclohexylamino)-1-ethyl-6-fluoro-4-oxo-1,4-dihydroquinoline-3-carboxylic acid inhibits the reaction [Dexamethasone results in decreased expression of SQSTM1 protein] (PMID 33359579)
- bafilomycin A1 inhibits the reaction [Dexamethasone results in decreased expression of SQSTM1 protein] (PMID 33359579)
- [Dexamethasone co-treated with ascorbate-2-phosphate co-treated with beta-glycerophosphoric acid] affects the expression of SQSTM1 protein (PMID 23111315)
- Mifepristone inhibits the reaction [Dexamethasone results in decreased expression of SQSTM1 protein] (PMID 33359579)
- Sirolimus promotes the reaction [Dexamethasone results in decreased expression of SQSTM1 protein] (PMID 33359579)
- [Ascorbic Acid co-treated with beta-glycerophosphoric acid co-treated with Dexamethasone] results in decreased expression of SUV39H1 mRNA (PMID 26424790)
- [Ascorbic Acid co-treated with beta-glycerophosphoric acid co-treated with Dexamethasone] results in decreased expression of SUV39H2 mRNA (PMID 26424790)
- Dactinomycin inhibits the reaction [Dexamethasone results in increased expression of TAT mRNA] (PMID 28483492)
- Mifepristone inhibits the reaction [Dexamethasone results in increased expression of TAT mRNA] (PMID 19022236, 35589016)
- [Ascorbic Acid co-treated with beta-glycerophosphoric acid co-treated with Dexamethasone] results in decreased expression of TCF19 mRNA (PMID 26424790)
- [Ascorbic Acid co-treated with beta-glycerophosphoric acid co-treated with Dexamethasone] results in increased expression of TCF20 mRNA (PMID 26424790)
- Metformin inhibits the reaction [Dexamethasone results in increased expression of TDO2 mRNA] (PMID 25110054)
- Metformin inhibits the reaction [Dexamethasone results in increased expression of TDO2 protein] (PMID 25110054)
- [Dexamethasone co-treated with Fadrozole] inhibits the reaction [Testosterone results in increased expression of TFF1 mRNA] (PMID 15525692)
- Fulvestrant inhibits the reaction [Dexamethasone results in increased expression of TFF1 mRNA] (PMID 15525692)
- Dexamethasone promotes the reaction [Tretinoin results in decreased expression of TFRC protein] (PMID 7909661)
- Dexamethasone inhibits the reaction [Antigens, Dermatophagoides results in increased secretion of TGFA protein] (PMID 12077271)
- [Dexamethasone co-treated with 8-Bromo Cyclic Adenosine Monophosphate co-treated with 1-Methyl-3-isobutylxanthine] results in decreased expression of TGFB1 mRNA (PMID 16997883)
- Dexamethasone inhibits the reaction [Particulate Matter results in increased expression of TGFB1 mRNA] (PMID 35335934)
- [Dexamethasone co-treated with 8-Bromo Cyclic Adenosine Monophosphate co-treated with 1-Methyl-3-isobutylxanthine] results in decreased expression of TGFB2 mRNA (PMID 16997883)
- [Dexamethasone co-treated with 8-Bromo Cyclic Adenosine Monophosphate co-treated with 1-Methyl-3-isobutylxanthine] results in decreased expression of TGFB3 mRNA (PMID 16997883)
- [Dexamethasone co-treated with 8-Bromo Cyclic Adenosine Monophosphate co-treated with 1-Methyl-3-isobutylxanthine] results in increased expression of TMC5 mRNA (PMID 16997883)
- [Dexamethasone co-treated with Genistein] results in decreased expression of TMEM191B mRNA (PMID 25136773)
- [Dexamethasone co-treated with 8-Bromo Cyclic Adenosine Monophosphate co-treated with 1-Methyl-3-isobutylxanthine] results in decreased expression of TNC mRNA (PMID 16997883)
- [Dexamethasone co-treated with Albuterol] inhibits the reaction [Lipopolysaccharides results in increased secretion of TNF protein] (PMID 20388727)
- Dexamethasone inhibits the reaction [Endotoxins results in increased expression of TNF protein] (PMID 7496871)
- Dexamethasone inhibits the reaction [lipopolysaccharide, E. coli O26-B6 results in increased secretion of TNF protein] (PMID 23704983)
- Dexamethasone inhibits the reaction [lipopolysaccharide, E coli O55-B5 results in increased secretion of TNF protein] (PMID 36416909)
- Dexamethasone inhibits the reaction [lipopolysaccharide, Escherichia coli O111 B4 results in increased expression of TNF protein] (PMID 30924981)
- Dexamethasone inhibits the reaction [Lipopolysaccharides results in increased expression of TNF mRNA] (PMID 20388727, 9068814)
- Dexamethasone inhibits the reaction [Lipopolysaccharides results in increased expression of TNF protein] (PMID 27568862, 34197882, 34500009)
- Dexamethasone inhibits the reaction [Lipopolysaccharides results in increased secretion of TNF protein] (PMID 15337792, 20388727, 27568862)
- Dexamethasone inhibits the reaction [[Tetradecanoylphorbol Acetate co-treated with Calcimycin] results in increased expression of TNF protein] (PMID 24131540)
- Dexamethasone inhibits the reaction [TNF protein results in decreased expression of XIAP protein] (PMID 11399663)
- Dexamethasone inhibits the reaction [TNF protein results in increased expression of TNF mRNA] (PMID 11397893, 11397893)
- Dexamethasone inhibits the reaction [TNF protein results in increased expression of VCAM1 protein] (PMID 16769766)
- Dexamethasone inhibits the reaction [TNF protein results in increased expression of VEGFA mRNA] (PMID 21420233)
- Dexamethasone inhibits the reaction [TNF protein results in increased expression of XIAP mRNA] (PMID 21420233)
- Dexamethasone inhibits the reaction [TNF protein results in increased secretion of VEGFA protein] (PMID 20801891)
- Dexamethasone inhibits the reaction [Zymosan results in increased expression of TNF protein] (PMID 12721113)
- [Dexamethasone co-treated with 8-Bromo Cyclic Adenosine Monophosphate co-treated with 1-Methyl-3-isobutylxanthine] results in decreased expression of TNFAIP3 mRNA (PMID 16997883)
- [Ascorbic Acid co-treated with beta-glycerophosphoric acid co-treated with Dexamethasone] results in increased expression of TNFRSF11B mRNA (PMID 26424790)
- Pamidronate inhibits the reaction [Dexamethasone results in decreased expression of TNFRSF11B mRNA] (PMID 11855844)
- Pamidronate inhibits the reaction [Dexamethasone results in decreased expression of TNFRSF11B protein] (PMID 11855844)
- Zoledronic Acid inhibits the reaction [Dexamethasone results in decreased expression of TNFRSF11B mRNA] (PMID 11855844)
- Zoledronic Acid inhibits the reaction [Dexamethasone results in decreased expression of TNFRSF11B protein] (PMID 11855844)
- [Thalidomide co-treated with Dexamethasone] results in decreased expression of TNFSF11 protein (PMID 16079895)
- [Dexamethasone co-treated with 8-Bromo Cyclic Adenosine Monophosphate co-treated with 1-Methyl-3-isobutylxanthine] results in decreased expression of TNFSF4 mRNA (PMID 16997883)
- [Dexamethasone co-treated with 8-Bromo Cyclic Adenosine Monophosphate co-treated with 1-Methyl-3-isobutylxanthine] results in decreased expression of TPM1 mRNA (PMID 16997883)
- [Dexamethasone co-treated with 8-Bromo Cyclic Adenosine Monophosphate co-treated with 1-Methyl-3-isobutylxanthine] results in decreased expression of TRBV21-1 mRNA (PMID 16997883)
- [Dexamethasone co-treated with 8-Bromo Cyclic Adenosine Monophosphate co-treated with 1-Methyl-3-isobutylxanthine] results in increased expression of TRIM2 mRNA (PMID 16997883)
- 17 alpha-Hydroxyprogesterone Caproate inhibits the reaction [Dexamethasone results in increased expression of TSC22D3 mRNA] (PMID 19255438)
- Arsenic Trioxide promotes the reaction [Dexamethasone results in increased expression of TSC22D3 mRNA] (PMID 17081986)
- bisphenol S affects the reaction [Dexamethasone results in increased expression of TSC22D3 mRNA] (PMID 28916285)
- Estradiol inhibits the reaction [Dexamethasone results in increased expression of TSC22D3 mRNA] (PMID 23183181, 25136773)
- Estradiol inhibits the reaction [Dexamethasone results in increased expression of TSC22D3 protein] (PMID 23183181)
- Fulvestrant inhibits the reaction [Estradiol inhibits the reaction [Dexamethasone results in increased expression of TSC22D3 mRNA]] (PMID 23183181)
- Fulvestrant inhibits the reaction [Estradiol inhibits the reaction [Dexamethasone results in increased expression of TSC22D3 protein]] (PMID 23183181)
- Fulvestrant inhibits the reaction [Genistein inhibits the reaction [Dexamethasone results in increased expression of TSC22D3 mRNA]] (PMID 25136773)
- Fulvestrant promotes the reaction [Dexamethasone results in increased expression of TSC22D3 mRNA] (PMID 23183181)
- Genistein inhibits the reaction [Dexamethasone results in increased expression of TSC22D3 mRNA] (PMID 25136773)
- Genistein inhibits the reaction [Dexamethasone results in increased expression of TSC22D3 protein] (PMID 25136773)
- liquiritigenin inhibits the reaction [Dexamethasone results in increased expression of TSC22D3 mRNA] (PMID 23183181)
- [Mifepristone co-treated with Dexamethasone] results in decreased expression of TSC22D3 mRNA (PMID 34273429)
- [Mustard Gas results in increased alkylation of Dexamethasone] which results in increased expression of TSC22D3 mRNA (PMID 31515601)
- Dexamethasone inhibits the reaction [[Tetradecanoylphorbol Acetate co-treated with Calcimycin] results in increased expression of TSLP protein] (PMID 24131540)
- [Ascorbic Acid co-treated with beta-glycerophosphoric acid co-treated with Dexamethasone] results in decreased expression of UHRF1 mRNA (PMID 26424790)
- [Ascorbic Acid co-treated with beta-glycerophosphoric acid co-treated with Dexamethasone] results in increased expression of UHRF2 mRNA (PMID 26424790)
- [Dexamethasone co-treated with beta-glycerophosphoric acid] results in increased expression of VCL protein (PMID 28975700)
- Hydroxychloroquine inhibits the reaction [[Dexamethasone co-treated with beta-glycerophosphoric acid] results in increased expression of VCL protein] (PMID 28975700)
- Mifepristone inhibits the reaction [Dexamethasone results in decreased expression of VEGFA mRNA] (PMID 32619553)
- Dexamethasone inhibits the reaction [Particulate Matter results in increased expression of VIM protein] (PMID 35335934)
- Mifepristone inhibits the reaction [Dexamethasone results in decreased expression of VIM mRNA] (PMID 32619553)
- Mifepristone inhibits the reaction [Dexamethasone results in decreased expression of VIM protein] (PMID 32619553)
- [Dexamethasone co-treated with 8-Bromo Cyclic Adenosine Monophosphate co-treated with 1-Methyl-3-isobutylxanthine] results in increased expression of WIF1 mRNA (PMID 16997883)
- [Dexamethasone co-treated with beta-glycerophosphoric acid co-treated with ascorbate-2-phosphate] results in increased expression of WNT1 mRNA (PMID 35738543)
- lead nitrate inhibits the reaction [[Dexamethasone co-treated with beta-glycerophosphoric acid co-treated with ascorbate-2-phosphate] results in increased expression of WNT1 mRNA] (PMID 35738543)
- [Dexamethasone co-treated with 8-Bromo Cyclic Adenosine Monophosphate co-treated with 1-Methyl-3-isobutylxanthine] results in decreased expression of WNT5B mRNA (PMID 16997883)
- [Dexamethasone co-treated with Estradiol] results in increased expression of ZFP36L1 mRNA (PMID 19146866)
- [Dexamethasone co-treated with Genistein] results in decreased expression of ZNF775 mRNA (PMID 25136773)

Effects on cell and tissue processes:
- Dexamethasone results in increased activation of cysteine-type endopeptidase activity involved in apoptotic process, in Cerebral Cortex, Neural Stem Cells, Cells, Cultured (PMID 25841707)
- Dexamethasone results in increased activation of cysteine-type endopeptidase activity involved in apoptotic process, in Embryo, Mammalian, Neural Stem Cells, Cell Line (PMID 25841707)
- 2-(4-morpholinyl)-8-phenyl-4H-1-benzopyran-4-one inhibits the reaction [Dexamethasone inhibits the reaction [sodium bisulfide results in decreased activation of protein kinase B activity]], in Lung, Microvessels, Endothelial Cells (PMID 32404561)
- Dexamethasone inhibits the reaction [sodium bisulfide results in decreased activation of protein kinase B activity], in Lung, Microvessels, Endothelial Cells (PMID 32404561)
- Dexamethasone inhibits the reaction [Tetradecanoylphorbol Acetate results in increased activation of protein kinase B activity], in A549 Cells (PMID 30696844)
- Dexamethasone results in increased activation of protein kinase B activity, in Lung, Microvessels, Endothelial Cells (PMID 32404561)
- [1-Methyl-3-isobutylxanthine co-treated with Dexamethasone co-treated with INS protein] results in increased adipose tissue development, in Bone Marrow Cells, Mesenchymal Stem Cells, Cells, Cultured (PMID 20206132)
- [Indomethacin co-treated with Dexamethasone co-treated with INS protein] results in increased adipose tissue development, in Bone Marrow Cells, Mesenchymal Stem Cells, Cells, Cultured (PMID 20206132)
- [Rosiglitazone co-treated with Dexamethasone co-treated with 1-Methyl-3-isobutylxanthine co-treated with INS protein] results in increased adipose tissue development, in Bone Marrow Cells, Mesenchymal Stem Cells, Cells, Cultured (PMID 20206132)
- Rosiglitazone promotes the reaction [[Dexamethasone co-treated with 1-Methyl-3-isobutylxanthine co-treated with INS protein] results in increased adipose tissue development], in Bone Marrow Cells, Mesenchymal Stem Cells, Cells, Cultured (PMID 20206132)
- TGFB1 protein inhibits the reaction [[Rosiglitazone co-treated with Dexamethasone co-treated with 1-Methyl-3-isobutylxanthine co-treated with INS protein] results in increased adipose tissue development], in Bone Marrow Cells, Mesenchymal Stem Cells, Cells, Cultured (PMID 20206132)
- Ammonium Chloride inhibits the reaction [[Dexamethasone co-treated with ascorbate-2-phosphate co-treated with beta-glycerophosphoric acid] results in increased alkaline phosphatase activity], in Dental Pulp, Mesenchymal Stem Cells, Cells, Cultured (PMID 23111315)
- Ammonium Chloride inhibits the reaction [[[Dexamethasone co-treated with ascorbate-2-phosphate co-treated with beta-glycerophosphoric acid] results in increased osteoblast differentiation] which results in increased alkaline phosphatase activity], in Dental Pulp, Mesenchymal Stem Cells, Cells, Cultured (PMID 23111315)
- bafilomycin A1 inhibits the reaction [[Dexamethasone co-treated with ascorbate-2-phosphate co-treated with beta-glycerophosphoric acid] results in increased alkaline phosphatase activity], in Dental Pulp, Mesenchymal Stem Cells, Cells, Cultured (PMID 23111315)
- bafilomycin A1 inhibits the reaction [[[Dexamethasone co-treated with ascorbate-2-phosphate co-treated with beta-glycerophosphoric acid] results in increased osteoblast differentiation] which results in increased alkaline phosphatase activity], in Dental Pulp, Mesenchymal Stem Cells, Cells, Cultured (PMID 23111315)
- Chloroquine inhibits the reaction [[Dexamethasone co-treated with ascorbate-2-phosphate co-treated with beta-glycerophosphoric acid] results in increased alkaline phosphatase activity], in Dental Pulp, Mesenchymal Stem Cells, Cells, Cultured (PMID 23111315)
- Chloroquine inhibits the reaction [[[Dexamethasone co-treated with ascorbate-2-phosphate co-treated with beta-glycerophosphoric acid] results in increased osteoblast differentiation] which results in increased alkaline phosphatase activity], in Dental Pulp, Mesenchymal Stem Cells, Cells, Cultured (PMID 23111315)
